TIMELESS (timeless circadian regulator)
Homo sapiens, PhosphoSitePlus regulatory sites

Protein type: Transcription, coactivator/corepressor
UniProt: Q9UNS1

Modified sites with a known effect (1):
- T1078 phosphorylation: PPASGQEtFWRIPAK | domain TIMELESS_C | function: molecular association, regulation | process: DNA repair, altered | protein binding: PARP1 (disrupted) | PMID 26456830
